trans-Zeatin riboside monoiphosphate (cpd15135) in ModelSEED biochemistry

formula C15H21N5O8P, charge -1, mass 430.0

Formed in:
- H2O + NADPH + Isopentenyl-AMP <=> NADP + 2 H+ + trans-Zeatin riboside monoiphosphate (rxn07844)
- H2O + trans-Zeatin riboside diphosphate <=> Phosphate + H+ + trans-Zeatin riboside monoiphosphate (rxn07853)
Consumed in:
- H+ + trans-Zeatin riboside monoiphosphate <=> Dihydrozeatin riboside monophosphate (rxn07854)
- H2O + trans-Zeatin riboside monoiphosphate <=> Phosphate + H+ + trans-Zeatin riboside (rxn07859)